beta-D-Sedoheptulose (cpd05269) in ModelSEED biochemistry

formula C7H14O7, charge 0, mass 210.0; SMILES OC[C@H]1O[C@](O)(CO)[C@@H](O)[C@H](O)[C@@H]1O; InChIKey HAIWUXASLYEWLM-BNWJMWRWSA-N

Synonyms: beta-D-Sedoheptulopyranose; beta-D-sedoheptulopyranose

KEGG C08355; MetaCyc CPD-19338

Consumed in:
- ATP + beta-D-Sedoheptulose <=> ADP + H+ + Sedoheptulose7-phosphate (rxn15272, EC 2.7.1.14)
- ATP + beta-D-Sedoheptulose <=> ADP + H+ + Sedoheptulose 1-phosphate (rxn15430, EC 2.7.1.3)